MNXR106032: Major Facilitator(MFS)

Reaction: all-trans-retinoate [side 1] + butanoate [side 2] = all-trans-retinoate [side 2] + butanoate [side 1]
Mass and charge balanced. Transport between compartments.
Compounds:
- all-trans-retinoate (MNXM1364381; chebi:35291), C20H27O2, charge -1, SMILES CC1=C(/C=C/C(C)=C/C=C/C(C)=C/C(=O)[O-])C(C)(C)CCC1
- butanoate (MNXM458; chebi:17968), C4H7O2, charge -1, SMILES CCCC(=O)[O-]
EC numbers: 2.A.1.13.1

The same reaction in each source database:
- BiGG r2130 (Major Facilitator(MFS)): Butyrate (n-C4:0) [cytosol] + Retinoate [extracellular] = Butyrate (n-C4:0) [extracellular] + Retinoate [cytosol]
- VMH r2130: all-trans-retinoate [cytosol] + Butyrate [extracellular] => Butyrate [cytosol] + all-trans-retinoate [extracellular]
